Fatty-acid biosynthetic pathway for R
Structure of 3-ketoacyl-(acyl-carrier-protein) reductase from Rickettsia prowazekii at 2.25 Å resolution. Sandhya Subramanian, et al. Acta Crystallogr Sect F Struct Biol Cryst Commun. 2011 Sep 1;67(Pt 9):1118-1122. PMC3169412, F1

Fatty-acid biosynthetic pathway for R. prowazekii. The R. prowazekii fatty-acid biosynthesis map from the KEGG PATHWAY database (Kanehisa & Goto, 2000) is shown with FabG highlighted in red.

Text mining of the figure suggests these Homo sapiens genes: FASN, FES, FAS, FOS, AR, FBL, ACP1
